Protein complexes predicted from mass spectrometry experiments, hu.MAP 3.0, confidence level 2 of 6 (1 is the highest)
Organism: Homo sapiens
Each line gives the genes, then the name.

MRPL45, APOBEC3D, NDUFAB1, MRPL33, TRUB2, MRPL3, MRPL19, MRPL12, PRR3, MRPS25, MRPL28, MRPL49, TRA2A, MRPL58, OXA1L, RBMS2, MRPL23, HNRNPUL2, MRPL51, MRPL2, RPUSD3, MRPL54, MRPL14, RBMS3, MRPL55, MRPL10, MRPL52, RBM45, MRPL41, SUPV3L1, RBIS, MRPL50, MRPL43, GADD45GIP1, MRPL30, GFM2, MRPL24, RPUSD4, MSI2, MRPL38, MALSU1, MRPL53, MRPL48, FUBP3, ZFR, STRBP, MRPL34, MRPL57, MRPL32, MRPL20, MRPL13, MRPL9, MRPL4, MRPL1, HELZ2, MRPL37, MRPL18, MRPL46, MRPL44, MRM3, MRPL47, MRPS30, NGRN, MRPL40, MRPL17, DDX28, MRPS18A, MRPL22, MRPL16, CDKN2AIP, MRPL39, FASTKD2, MRPL35, MRPL15, MRPL27, SLC25A10, YARS2, MRPL11, MRPL42 -> Complex 06589.1
PEX19, MGAT2, MOSPD2, MUL1, MTARC2, FAR2 -> Complex 06590.1
APBB1, SYDE1, APBB2 -> Complex 06591.1
ACTL6A, NR2C1, JAZF1, NOPCHAP1, MRGBP -> Complex 06592.1
TFPT, ALDH7A1 -> Complex 06593.1
OSM, C5orf22, WBP11 -> Complex 06594.1
PPIAL4G, BLTP2, XKRX, VPS13B, VPS13A, DNAJC7 -> Complex 06595.1
ZNF785, BEND3, GTF3C6, PDZRN3 -> Complex 06596.1
TNFRSF1B, GEN1, NKD2, SECISBP2, ENKD1, ZFP64 -> Complex 06597.1
SDC1, SDC2, DHRS2, USF3 -> Complex 06598.1
FTH1, NCOA4, ZNF317 -> Complex 06599.1
H2AZ1, HDIP1, PARP2 -> Complex 06600.1
SSR4, ATP5MK -> Complex 06601.1
MTHFR, ANKLE2, ZGRF1 -> Complex 06602.1
ALOX5, TPP2 -> Complex 06603.1
GOLGA8A, SCGB2A1, GJB5, PRR4 -> Complex 06604.1
TPST1, MANEA, MANEAL, PLB1, BAIAP2L2, CSGALNACT2, LMBRD1 -> Complex 06605.1
CYP19A1, SGK3 -> Complex 06606.1
A6NDJ8, RAB34, RAB4A, RAB6A, GDI1, RABIF, RAB13, RAB8A, RAB4B, RAB10, RAB31, RAB12, RAB8B, RAB6C, USP25, RAB22A -> Complex 06607.1
HENMT1, HDHD3, MTHFD2L -> Complex 06608.1
U2SURP, CHERP, RBM17, SCAF8 -> Complex 06609.1
ICAM4, C1QTNF7 -> Complex 06610.1
VGLL4, IRF2BP1, TEAD3 -> Complex 06611.1
ATE1, DPH3, QKI, REG4 -> Complex 06612.1
PSIP1, NMT1, RFTN2, MEAK7 -> Complex 06613.1
FBXW4, VBP1, PFDN5 -> Complex 06614.1
FAM13A, TYK2, TBCCD1 -> Complex 06615.1
GMFG, GMFB -> Complex 06616.1
PLOD1, C1QTNF6, C1QTNF1 -> Complex 06617.1
DTNB, DMD, UTRN, SNTA1, SNTB2, SNTB1, TAGAP, SNTG1, SNTG2, CTNNAL1, DTNA -> Complex 06618.1
ANKRD33B, HPCAL1, MAP3K9, HPCA, MAP3K10 -> Complex 06619.1
CASK, DLG4, APBA1, DLG1, MPP3, KIF26B, MPP7, PXDC1, PATJ, CRB3, LIN7B, LIN7C -> Complex 06620.1
METTL18, GTF2E1, FCGRT, RWDD4 -> Complex 06621.1
THOP1, XAGE2, GMCL1 -> Complex 06622.1
PAX3, CC2D1B, SKAP1, SUGCT -> Complex 06623.1
ULBP3, ULBP2, SLAMF8 -> Complex 06624.1
TBP, TAF1B, EPB41L4B, TAF1D -> Complex 06625.1
NRAS, SERINC2, FKRP -> Complex 06626.1
TSPAN7, DGKQ, HAVCR2, RIPK4 -> Complex 06627.1
DDX39A, FXR1, DDX39B, RSPO1, NCBP3, THOC7, ALKBH5, ALYREF, THOC6, THOC3, FYTTD1, POLDIP3, CHTOP -> Complex 06628.1
